Pathway figure: Overlay of predicted functional interactions onto a human curated GBM pathway from the TCGA data set
Paper: A human functional protein interaction network and its application to cancer data analysis. Guanming Wu, et al. Genome Biol. 2010;11(5):R53-R53. PMC2898064, F3
Automatic matches of the figure's words to Homo sapiens gene names (unchecked): KRAS, HRAS, SP2, ATM

Caption: Overlay of predicted functional interactions onto a human curated GBM pathway from the TCGA data set. Many genes can interact with multiple pathway genes. In this diagram, only genes interacting with one pathway gene are shown to minimize diagram clutter. Newly added genes are colored in light blue, while original genes are colored in grey. Newly added FIs are in blue, while original interactions are in other colors. FIs extracted from pathways are shown as solid lines (for example, PHLPP-AKT1), while those predicted based on NBC are shown as dashed lines (for example, KLF6-TP53). Extracted FIs involved in activation, expression regulation, or catalysis are shown with an arrowhead on the end of the line, while FIs involved in inhibition are shown with a 'T' bar. The original GBM pathway map in the Cytoscape format was downloaded from [].
